Kinetic measurements of one enzymatic reaction
Escherichia coli: phosphoenolpyruvate---glycerone phosphotransferase (EC 2.7.1.121), dhaK (P76015). Source: Phosphoenolpyruvate- and ATP-dependent dihydroxyacetone kinases: covalent substrate-binding and kinetic mechanism (PMID 15476397).
  - forward direction

Reaction: Dihydroxyacetone + DhaK + 1-Chloro-3-hydroxyacetone <-> Enzyme-ligand complex (SABIO-RK)